MNXR134091: acylglycerone-phosphate reductase

Reaction: NADH (MNXM10) + 1-O-Hexadecyl glycerone phosphate (MNXM162885) = 1-O-hexadecyl-sn-glycero-3-phosphate (MNXM116015) + NAD(+) (MNXM8)
Not balanced or not checked.
EC numbers: 1.1.1.101 (acylglycerone-phosphate reductase)

The same reaction in each source database:
- SABIO-RK 9891: NADH + H+ + 1-O-Hexadecyl glycerone phosphate = NAD+ + 1-O-Hexadecyl-sn-glycerol 3-phosphate
